FBXO21 (F-box protein 21)
Signalling relations curated in SPIKE. Organism: Homo sapiens.

Interacts with: CNTNAP4 (Y2H) [PMID 12421765, 17145710]